Network: FLT3LG-FLT3-RAS-ERK signaling pathway
KEGG network element N00217, Homo sapiens
Type: Reference

[Definition]
FLT3LG -> FLT3 -> GRB2 -> SOS -> RAS -> RAF -> MEK -> ERK

[Steps]
1) FLT3LG activates FLT3.
2) FLT3 activates GRB2.
3) GRB2 activates SOS (SOS1, SOS2).
4) SOS activates RAS (HRAS, KRAS, NRAS).
5) RAS activates RAF (ARAF, BRAF, RAF1).
6) RAF activates MEK (MAP2K1, MAP2K2).
7) MEK activates ERK (MAPK1, MAPK3).

[Genes]
- FLT3LG; fms related tyrosine kinase 3 ligand (GeneID 2323)
- FLT3; fms related tyrosine kinase 3 (GeneID 2322)
- GRB2; growth factor receptor bound protein 2 (GeneID 2885)
- SOS1; SOS Ras/Rac guanine nucleotide exchange factor 1 (GeneID 6654)
- SOS2; SOS Ras/Rho guanine nucleotide exchange factor 2 (GeneID 6655)
- HRAS; HRas proto-oncogene, GTPase (GeneID 3265)
- KRAS; KRAS proto-oncogene, GTPase (GeneID 3845)
- NRAS; NRAS proto-oncogene, GTPase (GeneID 4893)
- ARAF; A-Raf proto-oncogene, serine/threonine kinase (GeneID 369)
- BRAF; B-Raf proto-oncogene, serine/threonine kinase (GeneID 673)
- RAF1; Raf-1 proto-oncogene, serine/threonine kinase (GeneID 5894)
- MAP2K1; mitogen-activated protein kinase kinase 1 (GeneID 5604)
- MAP2K2; mitogen-activated protein kinase kinase 2 (GeneID 5605)
- MAPK1; mitogen-activated protein kinase 1 (GeneID 5594)
- MAPK3; mitogen-activated protein kinase 3 (GeneID 5595)

[Network maps]
- Acute myeloid leukemia (nt06275)
- ERK signaling (cancer) (nt06210)

[Pathways]
- MAPK signaling pathway (hsa04010)

[References]
- Grafone T et al. An overview on the role of FLT3-tyrosine kinase receptor in acute myeloid leukemia: biology and treatment. Oncol Rev 6:e8 (2012) doi:10.4081/oncol.2012.e8
- Stirewalt DL and Radich JP. The role of FLT3 in haematopoietic malignancies. Nat Rev Cancer 3:650-65 (2003) doi:10.1038/nrc1169
- Gocek E and Studzinski GP. The Potential of Vitamin D-Regulated Intracellular Signaling Pathways as Targets for Myeloid Leukemia Therapy. J Clin Med 4:504-34 (2015) doi:10.3390/jcm4040504
- Weisberg E et al. FLT3 inhibition and mechanisms of drug resistance in mutant FLT3-positive AML. Drug Resist Updat 12:81-9 (2009) doi:10.1016/j.drup.2009.04.001
